Chlorphenesin Predicted Metabolism Pathway (SMP0174777, PW176455)

Organism: Homo sapiens
Category: Metabolic

Summary:
Metabolites of Chlorphenesin are predicted with biotransformer.

Proteins:
Cytochrome P450 1A2 (CYP1A2, P05177); Cytochrome P450 3A4 (CYP3A4, P08684)

Compounds and other labels in the diagram:
Chlorphenesin; Liver

References:
PMID 35536252, PMID 2575218, PMID 3755823, PMID 3462722, PMID 11181494, PMID 3460094, PMID 3267210